MNXR155400: Plastid nucleotide transporter (CTP/ATP antiport)

Reaction: CTP (MNXM1103718) [side 1] + ATP (MNXM3) [side 2] = CTP (MNXM1103718) [side 2] + ATP (MNXM3) [side 1]
Mass and charge balanced. Transport between compartments.

The same reaction in each source database:
- BiGG CTPt_h (Plastid nucleotide transporter (CTP/ATP antiport)): ATP C10H12N5O13P3 [cytosol] + CTP C9H12N3O14P3 [chloroplast] = CTP C9H12N3O14P3 [cytosol] + ATP C10H12N5O13P3 [chloroplast]
